# Difloxacin (INN)
KEGG drug D07828
Also called: Marbocyl (TN)

Properties
- Formula: C21H19F2N3O3
- Exact mass: 399.1394
- Mol weight: 399.39

Efficacy
- Antibacterial (veterinary), Nucleic acid biosynthesis inhibitor

Targets
- DNA gyrase

Class
- Antibacterial
- DG01550  Quinolone
- DG01549  Fluoroquinolone

Classification
- Drug groups > Antibacterial > DG01550  Quinolone > DG01549  Fluoroquinolone > DG01228  Difloxacin
- Antimicrobials > Antibacterials > Nucleic acid synthesis inhibitor > Fluoroquinolone

Comment
- Fluoroquinolones
- Same as: C11234
- Chemical structure group: DG01228

Cross-references
- CAS: 98106-17-3
- PubChem: 96024525
- ChEBI: 4537
- LigandBox: D07828
- J-GLOBAL: J22.039F
